Reactions and enzymes of one metabolic pathway
1. (S)-malate + NAD+ = pyruvate + CO2 + NADH + H+
   enzyme: malate dehydrogenase (oxaloacetate-decarboxylating) (EC 1.1.1.38) [Homo sapiens ME2; Mus musculus Me2; Saccharomyces cerevisiae S288C MAE1; Escherichia coli K-12 maeA; Bacillus subtilis subsp. subtilis str. 168 mleA, maeA, malS]; malate dehydrogenase (decarboxylating) (EC 1.1.1.39) [Arabidopsis thaliana NAD-ME1, NAD-ME2]; malate dehydrogenase (oxaloacetate-decarboxylating) (NADP+) (EC 1.1.1.40) [Homo sapiens ME3, ME1; Mus musculus Me3, Me1; Escherichia coli K-12 maeB; Arabidopsis thaliana NADP-ME1, NADP-ME2, NADP-ME3, NADP-ME4; Bacillus subtilis subsp. subtilis str. 168 ytsJ]; 3-isopropylmalate dehydrogenase (EC 1.1.1.85) [Saccharomyces cerevisiae S288C LEU2; Escherichia coli K-12 leuB; Arabidopsis thaliana IMDH1, IMDH2, IMDH3; Bacillus subtilis subsp. subtilis str. 168 leuB]; meso-tartrate dehydrogenase (EC 1.3.1.7)
   note: natural substrates
   ids: KEGG R00214; MetaCyc 1.1.1.39-RXN,RXN-19748; SABIO-RK 141; BRENDA BR29301,BS188113
Gene names in square brackets are Swiss-Prot proteins with that EC number.

Pathway: L-malate degradation II (MetaCyc pathway; reactions matched in BKMS-react)